MNXR182476: RXN-9703.c.araexp.NAD_NADH

Reaction: NADH (MNXM10) + (9Z,12Z)-octadecadienoate (MNXM1108069) + 2 H(+) (MNXM1) + O2 (MNXM735438) = (+)-vernolic acid (MNXM30177) + NAD(+) (MNXM8) + H2O (WATER)
Mass and charge balanced.
EC numbers: 1.14.13.-

The same reaction in each source database:
- ModelSEED rxn37802 (RXN-9703.c.araexp.NAD_NADH): NADH + O2 + H+ + Linoleate = H2O + NAD + (+)-vernolate
